Data on one enzyme class from the literature (BRENDA)

Natural substrates and products:
- 7,8-dihydroneopterin 3'-phosphate -> 6-(hydroxymethyl)-7,8-dihydropterin + glycolaldehyde phosphate; Pyrococcus furiosus [De Crecy-Lagard 2012]

Substrates and products:
- 7,8-dihydroneopterin triphosphate is not a substrate; Pyrococcus furiosus [De Crecy-Lagard 2012]

Enzyme: EC 4.1.2.59: dihydroneopterin phosphate aldolase.
BRENDA pathways: 6-hydroxymethyl-dihydropterin diphosphate biosynthesis
MetaCyc pathways: 6-hydroxymethyl-dihydropterin diphosphate biosynthesis V (Pyrococcus)
Protein:
- PF1278 (E7FHF1); Pyrococcus furiosus [De Crecy-Lagard 2012]
Names used:
- PF1278; Pyrococcus furiosus [De Crecy-Lagard 2012]

References:
[De Crecy-Lagard 2012] De Crecy-Lagard, V.; Phillips, G.; Grochowski, L.; Yacoubi, B.; Jenney, F.; Adams, M.; Murzin, A.; White, R. Comparative genomics guided discovery of two missing archaeal enzyme families involved in the biosynthesis of the pterin moiety of tetrahydromethanopterin and tetrahydrofolate (2012), ACS Chem. Biol., 7, 1807-1816 .